Organism: Staphylococcus aureus (strain JH9)

Member: D-alanine--D-alanine ligase, gene ddl (SaurJH9_2120), UniProt A5IUM9, EC 6.3.2.4
  2 D-alanine + ATP = D-alanyl-D-alanine + ADP + phosphate + H(+) [RHEA:11224]
  Cofactors: Mg(2+), Mn(2+)
  Location: Cytoplasm
  Function: Cell wall formation.
  Evidence for the pathway: by sequence model
Member: Monofunctional glycosyltransferase, gene mgt (SaurJH9_1928), UniProt A5IU40, EC 2.4.99.28
  [GlcNAc-(1->4)-Mur2Ac(oyl-L-Ala-gamma-D-Glu-L-Lys-D-Ala-D-Ala)](n)-di-trans,octa-cis-undecaprenyl diphosphate + beta-D-GlcNAc-(1->4)-Mur2Ac(oyl-L-Ala-gamma-D-Glu-L-Lys-D-Ala-D-Ala)-di-trans,octa-cis-undecaprenyl diphosphate = [GlcNAc-(1->4)-Mur2Ac(oyl-L-Ala-gamma-D-Glu-L-Lys-D-Ala-D-Ala)](n+1)-di-trans,octa-cis-undecaprenyl diphosphate + di-trans,octa-cis-undecaprenyl diphosphate + H(+) [RHEA:23708]
  Location: Cell membrane; Single-pass membrane protein
  Function: Peptidoglycan polymerase that catalyzes glycan chain elongation using lipid-linked disaccharide-pentapeptide as the substrate.
  Evidence for the pathway: by sequence model
Member: Phospho-N-acetylmuramoyl-pentapeptide-transferase, gene mraY (SaurJH9_1241), UniProt A5IS68, EC 2.7.8.13
  UDP-N-acetyl-alpha-D-muramoyl-L-alanyl-gamma-D-glutamyl-L-lysyl-D-alanyl-D-alanine + di-trans,octa-cis-undecaprenyl phosphate = Mur2Ac(oyl-L-Ala-gamma-D-Glu-L-Lys-D-Ala-D-Ala)-di-trans,octa-cis-undecaprenyl diphosphate + UMP [RHEA:21920]
  Cofactors: Mg(2+)
  Location: Cell membrane; Multi-pass membrane protein
  Evidence for the pathway: by sequence model
Member: UDP-N-acetylenolpyruvoylglucosamine reductase, gene murB (SaurJH9_0762), UniProt A5IQU2, EC 1.3.1.98
  UDP-N-acetyl-alpha-D-muramate + NADP(+) = UDP-N-acetyl-3-O-(1-carboxyvinyl)-alpha-D-glucosamine + NADPH + H(+) [RHEA:12248]
  Cofactors: FAD
  Location: Cytoplasm
  Evidence for the pathway: by sequence model
Member: UDP-N-acetylmuramate--L-alanine ligase, gene murC (SaurJH9_1795), UniProt A5ITR2, EC 6.3.2.8
  UDP-N-acetyl-alpha-D-muramate + L-alanine + ATP = UDP-N-acetyl-alpha-D-muramoyl-L-alanine + ADP + phosphate + H(+) [RHEA:23372]
  Location: Cytoplasm
  Function: Cell wall formation.
  Evidence for the pathway: by sequence model
Member: UDP-N-acetylmuramoylalanine--D-glutamate ligase, gene murD (SaurJH9_1242), UniProt A5IS69, EC 6.3.2.9
  UDP-N-acetyl-alpha-D-muramoyl-L-alanine + D-glutamate + ATP = UDP-N-acetyl-alpha-D-muramoyl-L-alanyl-D-glutamate + ADP + phosphate + H(+) [RHEA:16429]
  Location: Cytoplasm
  Function: Cell wall formation. Catalyzes the addition of glutamate to the nucleotide precursor UDP-N-acetylmuramoyl-L-alanine (UMA).
  Evidence for the pathway: by sequence model
Member: UDP-N-acetylglucosamine--N-acetylmuramyl-(pentapeptide) pyrophosphoryl-undecaprenol N-acetylglucosamine transferase, gene murG (SaurJH9_1478), UniProt A5ISU9, EC 2.4.1.227
  Mur2Ac(oyl-L-Ala-gamma-D-Glu-L-Lys-D-Ala-D-Ala)-di-trans,octa-cis-undecaprenyl diphosphate + UDP-N-acetyl-alpha-D-glucosamine = beta-D-GlcNAc-(1->4)-Mur2Ac(oyl-L-Ala-gamma-D-Glu-L-Lys-D-Ala-D-Ala)-di-trans,octa-cis-undecaprenyl diphosphate + UDP + H(+) [RHEA:23192]
  Location: Cell membrane; Peripheral membrane protein; Cytoplasmic side
  Function: Cell wall formation. Catalyzes the transfer of a GlcNAc subunit on undecaprenyl-pyrophosphoryl-MurNAc-pentapeptide (lipid intermediate I) to form undecaprenyl-pyrophosphoryl-MurNAc-(pentapeptide)GlcNAc (lipid intermediate II).
  Evidence for the pathway: by sequence model
Member: Glutamate racemase, gene murI (SaurJH9_1209), UniProt A5IS36, EC 5.1.1.3
  L-glutamate = D-glutamate [RHEA:12813]
  Function: Provides the (R)-glutamate required for cell wall biosynthesis.
  Evidence for the pathway: by sequence model

Pathway: peptidoglycan biosynthesis (cell wall biogenesis) in Staphylococcus aureus (strain JH9).
